# Biotin sulfoxide reductase (bisC, UniProt P20099)

Organism: Escherichia coli K-12
EC: 1.-.-.-; 1.8.4.13

## Function
Involved in oxidoreductase activity. This enzyme may serve as a scavenger, allowing the cell to utilize biotin sulfoxide as a biotin source. It reduces a spontaneous oxidation product of biotin, D-biotin D-sulfoxide (BSO or BDS), back to biotin.

## Reactions catalysed
Biotin Sulfoxide => Biotin